MNXR154626: Efflux of AM1 (cyclosporine) into portal blood

Reaction: cyclosporin A metabolite M17 [side 1] = cyclosporin A metabolite M17 [side 2]
Mass and charge balanced. Transport between compartments.

The same reaction in each source database:
- BiGG AM1CSAitr: AM1 (cyclosporine) [cytosol] = AM1 (cyclosporine) [endoplasmic reticulum]
- BiGG AM1CSAtep (Efflux of AM1 (cyclosporine) into portal blood): AM1 (cyclosporine) [extracellular] = AM1 (cyclosporine) [cytosol]
- BiGG EX_am1csa_e (Exchange reaction for AM1 (cyclosporine) in portal blood): AM1 (cyclosporine) [model boundary] = AM1 (cyclosporine) [extracellular]
- VMH AM1CSAitr: AM1 (cyclosporine) [endoplasmic reticulum] => AM1 (cyclosporine) [cytosol]
- VMH AM1CSAtep: AM1 (cyclosporine) [cytosol] => AM1 (cyclosporine) [extracellular]
